MNXR167584: 4-hydroxy-2,5-dimethylfuran-3(2H)-one:NAD+ oxidoreductase

Reaction: NADH (MNXM10) + H(+) (MNXM1) + 4-hydroxy-5-methyl-2-methylenefuran-3(2H)-one (MNXM726035) = 4-hydroxy-2,5-dimethyl-furan-3(2H)-one (MNXM727073) + NAD(+) (MNXM8)
Mass and charge balanced.
Compounds:
- NADH (MNXM10; chebi:57945), C21H27N7O14P2, charge -2, SMILES NC(=O)C1=CN([C@@H]2O[C@H](COP(=O)([O-])OP(=O)([O-])OC[C@H]3O[C@@H](N4C=NC5=C4N=CN=C5N)[C@H](O)[C@@H]3O)[C@@H](O)[C@H]2O)C=CC1
- H(+) (MNXM1; mnx:PROTON), H, charge 1, SMILES [H+]
- 4-hydroxy-5-methyl-2-methylenefuran-3(2H)-one (MNXM726035; chebi:76245), C6H6O3, charge 0, SMILES C=C1OC(C)=C(O)C1=O
- 4-hydroxy-2,5-dimethyl-furan-3(2H)-one (MNXM727073; chebi:76247), C6H8O3, charge 0, SMILES CC1=C(O)C(=O)C(C)O1
- NAD(+) (MNXM8; chebi:57540), C21H26N7O14P2, charge -1, SMILES NC(=O)C1=CC=C[N+]([C@@H]2O[C@H](COP(=O)([O-])OP(=O)([O-])OC[C@H]3O[C@@H](N4C=NC5=C4N=CN=C5N)[C@H](O)[C@@H]3O)[C@@H](O)[C@H]2O)=C1
EC numbers: 1.3.1.105 (2-methylene-furan-3-one reductase)

The same reaction in each source database:
- Rhea 39115: 4-hydroxy-2,5-dimethyl-furan-3(2H)-one + NAD(+) = 4-hydroxy-5-methyl-2-methylenefuran-3(2H)-one + NADH + H(+)
- ModelSEED rxn40347 (4-hydroxy-2,5-dimethylfuran-3(2H)-one:NAD+ oxidoreductase): NAD + 4-hydroxy-2,5-dimethyl-3(2H)-furanone = NADH + H+ + (2E)-ethylidene-4-hydroxy-5-methyl-3(2H)-furanone
